(3R)-3-hydroxy-16-methoxy-2,3-dihydrotabersonine:acceptor oxidoreductase
KEGG reaction R11777

Equation:
16-Methoxy-2,3-dihydro-3-hydroxytabersonine + Acceptor <=> (3R)-3-Hydroxy-16-methoxy-1,2-didehydro-2,3-dihydrotabersonine + Reduced acceptor

Compounds:
* Acceptor (C00028)
* Reduced acceptor (C00030)
* 16-Methoxy-2,3-dihydro-3-hydroxytabersonine (C04578, C22H28N2O4)
* (3R)-3-Hydroxy-16-methoxy-1,2-didehydro-2,3-dihydrotabersonine (C21678, C22H26N2O4)

Substrate-product pairs:
* 16-Methoxy-2,3-dihydro-3-hydroxytabersonine / (3R)-3-Hydroxy-16-methoxy-1,2-didehydro-2,3-dihydrotabersonine (RC03499)

Pathways:
* Indole alkaloid biosynthesis (map00901)
* Metabolic pathways (map01100)
* Biosynthesis of secondary metabolites (map01110)

Modules:
* Vinblastine biosynthesis, geissoschizine => vinblastine (M00965)

Enzymes:
* 3-hydroxy-1,2-didehydro-2,3-dihydrotabersonine reductase (EC 1.1.99.41)

Orthologs:
* 3-hydroxy-1,2-didehydro-2,3-dihydrotabersonine reductase (T3R, K22323)

Cross-references:
* RHEA: 52487
